Pentose phosphate pathway in Komagataella pastoris
Subsystem of Torres2019 - Contextualized P. pastoris GSMM under glucose growth and various oxygenation levels (BioModels MODEL1910040001), a genome-scale metabolic model of Komagataella pastoris. It holds 5 reactions and 6 genes.

1. D-arabinitol dehydrogenase (D-xyulose-forming) (ABTDG), EC 1.1.1.11
   H+ + NADH + D-Xylulose -> NAD+ + D-Arabitol  (cytosol)
   Genes: COBRAProtein90

2. beta-D-Glucose:NADP+ 1-oxoreductase (BDGLC1R), EC 1.1.1.47
   beta-D-Glucose + NADP -> H+ + NADPH + D-Glucono-1,5-lactone  (cytosol)

3. spontaneous conversion (G15LACH)
   H2O + D-Glucono-1,5-lactone -> H+ + D-gluconate  (cytosol)

4. gluconokinase (GNK), EC 2.7.1.12
   ATP + D-gluconate -> H+ + ADP + 6-Phospho-D-gluconate  (cytosol)
   Genes: COBRAProtein402

5. phosphoribosylpyrophosphate synthetase (PRPPS), EC 2.7.6.1
   ATP + alpha-D-Ribose 5-phosphate -> H+ + AMP + 5-Phospho-alpha-D-ribose 1-diphosphate  (cytosol)
   Genes: COBRAProtein913 or COBRAProtein914 or COBRAProtein912 or COBRAProtein911